Reaction: PQQH2 + Propynoate <=> 2-Propynal + PQQ + H2O
KEGG reaction R03535

[Equation]
PQQH2 + Propynoate <=> 2-Propynal + PQQ + H2O

[Compounds]
- H2O (C00001, H2O)
- PQQ (C00113, C14H6N2O8)
- Propynoate (C00804, C3H2O2)
- PQQH2 (C01359, C14H8N2O8)
- 2-Propynal (C05985, C3H2O)

[Substrate-product pairs]
- Propynoate / 2-Propynal (RC00186)

[Enzymes]
- 1.2.99.4 Transferred to (EC 1.2.5.2)
